Nucleotide Salvage Pathway in Streptomyces albus J1074
Subsystem of Salb-GEM, a genome-scale metabolic model of Streptomyces albus J1074. It holds 71 reactions and 40 genes.
The model file names no subsystems; reactions are grouped by the subsystem or pathway that their identifiers have in BiGG, VMH, KEGG or MetaCyc, so a group may be only a fragment of its pathway.

1. Adenosine deaminase (ADA), EC 3.5.4.4
   Adenosine + H2O + H+ → Inosine + Ammonium  (cytoplasm)
   Genes: XNR_1181 or XNR_3702 or XNR_3991 or XNR_4393
   Note: Included by getModelFromHomology

2. purine-nucleoside phosphorylase (Inosine) (PUNP5), EC 2.4.2.1
   Inosine + Phosphate ⇌ Hypoxanthine + alpha-D-Ribose 1-phosphate  (cytoplasm)
   Genes: XNR_4012
   Note: Included by getModelFromHomology

3. hypoxanthine dehydrogenase (HXAND), EC 1.17.1.4
   H2O + Hypoxanthine + NAD+ ⇌ H+ + NADH + Xanthine  (cytoplasm)
   Genes: (XNR_0571 and XNR_0570 and XNR_0569) or (XNR_0569 and XNR_0570 and XNR_0571)
   Note: Included by getModelFromHomology

4. purine-nucleoside phosphorylase (Xanthosine) (PUNP7), EC 2.4.2.1
   Phosphate + Xanthosine ⇌ alpha-D-Ribose 1-phosphate + Xanthine  (cytoplasm)
   Genes: XNR_4012
   Note: Included by getModelFromHomology

5. purine-nucleoside phosphorylase (Adenosine) (PUNP1), EC 2.4.2.1
   Adenosine + Phosphate ⇌ Adenine + alpha-D-Ribose 1-phosphate  (cytoplasm)
   Genes: XNR_4012
   Note: Included by getModelFromHomology

6. adenine phosphoribosyltransferase (ADPT), EC 2.4.2.7
   Adenine + 5-Phospho-alpha-D-ribose 1-diphosphate → AMP + Diphosphate  (cytoplasm)
   Genes: XNR_5339
   Note: Included by getModelFromHomology

7. purine-nucleoside phosphorylase (Deoxyadenosine) (PUNP2), EC 2.4.2.1
   Deoxyadenosine + Phosphate ⇌ 2-Deoxy-D-ribose 1-phosphate + Adenine  (cytoplasm)
   Genes: XNR_4012
   Note: Included by getModelFromHomology

8. deoxyuridine phosphorylase (DURIPP), EC 2.4.2.1, 2.4.2.4
   Deoxyuridine + Phosphate ⇌ 2-Deoxy-D-ribose 1-phosphate + Uracil  (cytoplasm)
   Genes: XNR_3979 or XNR_4012
   Note: Included by getModelFromHomology

9. purine-nucleoside phosphorylase (Deoxyguanosine) (PUNP4), EC 2.4.2.1, 2.4.2.4
   Deoxyguanosine + Phosphate ⇌ 2-Deoxy-D-ribose 1-phosphate + Guanine  (cytoplasm)
   Genes: XNR_3979 or XNR_4012
   Note: Included by getModelFromHomology

10. purine-nucleoside phosphorylase (Deoxyinosine) (PUNP6), EC 2.4.2.1, 2.4.2.4
   Deoxyinosine + Phosphate ⇌ 2-Deoxy-D-ribose 1-phosphate + Hypoxanthine  (cytoplasm)
   Genes: XNR_3979 or XNR_4012
   Note: Included by getModelFromHomology

11. thymidine phosphorylase (TMDPP), EC 2.4.2.4
   Phosphate + Thymidine ⇌ 2-Deoxy-D-ribose 1-phosphate + Thymine  (cytoplasm)
   Genes: XNR_3979
   Note: Included by getModelFromHomology

12. hypoxanthine phosphoribosyltransferase (Hypoxanthine) (HXPRT), EC 2.4.2.8
   Hypoxanthine + 5-Phospho-alpha-D-ribose 1-diphosphate ⇌ IMP + Diphosphate  (cytoplasm)
   Genes: XNR_3429
   Note: Included by getModelFromHomology

13. Nucleoside triphosphate pyrophosphorylase (itp) (NTPP9), EC 3.6.1.66
   H2O + ITP ⇌ H+ + IMP + Diphosphate  (cytoplasm)
   Genes: XNR_1777 or XNR_2009
   Note: Included by getModelFromHomology

14. guanine phosphoribosyltransferase (GUAPRT), EC 2.4.2.7, 2.4.2.8
   Guanine + 5-Phospho-alpha-D-ribose 1-diphosphate ⇌ GMP + Diphosphate  (cytoplasm)
   Genes: XNR_3429 or XNR_5339
   Note: Included by getModelFromHomology

15. purine-nucleoside phosphorylase (Guanosine) (PUNP3), EC 2.4.2.1
   Guanosine + Phosphate ⇌ Guanine + alpha-D-Ribose 1-phosphate  (cytoplasm)
   Genes: XNR_4012
   Note: Included by getModelFromHomology

16. Uridine phosphorylase (PYNP2r), EC 2.4.2.3
   Phosphate + Uridine ⇌ alpha-D-Ribose 1-phosphate + Uracil  (cytoplasm)
   Note: Included for functional fructose metabolism

17. uracil phosphoribosyltransferase (UPPRT), EC 2.4.2.9
   5-Phospho-alpha-D-ribose 1-diphosphate + Uracil → Diphosphate + UMP  (cytoplasm)
   Genes: XNR_2878 or XNR_5363
   Note: Included by getModelFromHomology

18. UMP kinase (UMPK), EC 2.7.4.22
   ATP + UMP → ADP + UDP  (cytoplasm)
   Genes: XNR_1198
   Note: Included by getModelFromHomology

19. xanthine dehydrogenase (XAND), EC 1.17.1.4
   H2O + NAD+ + Xanthine ⇌ H+ + NADH + Urate  (cytoplasm)
   Genes: (XNR_0570 and XNR_0569) or (XNR_0569 and XNR_0570)
   Note: Included by getModelFromHomology

20. Xanthine-guanine phosphoribosyltransferase (XPPT), EC 2.4.2.8
   5-Phospho-alpha-D-ribose 1-diphosphate + Xanthine ⇌ Diphosphate + Xanthosine 5'-phosphate  (cytoplasm)
   Genes: XNR_3429
   Note: Included by getModelFromHomology

21. adenylate kinase (ADK1), EC 2.7.4.3
   AMP + ATP → 2 ADP  (cytoplasm)
   Genes: XNR_3750
   Note: Included by getModelFromHomology

22. adentylate kinase (GTP, irreversible) (ADK3), EC 2.7.4.10, 2.7.4.4
   AMP + GTP → ADP + GDP  (cytoplasm)
   Genes: XNR_3750
   Note: Included by getModelFromHomology

23. adentylate kinase (ITP, irreversible) (ADK4)
   AMP + ITP → ADP + IDP  (cytoplasm)
   Genes: XNR_3750
   Note: Included by getModelFromHomology

24. adenylate cyclase (ADNCYC), EC 4.6.1.1
   ATP → cAMP + Diphosphate  (cytoplasm)
   Genes: XNR_2598 or XNR_4026
   Note: Included by getModelFromHomology

25. adenosine kinase (ADNK1), EC 2.7.1.20
   Adenosine + ATP → ADP + AMP + H+  (cytoplasm)
   Genes: XNR_4722
   Note: Included by getModelFromHomology

26. ADPribose diphosphatase (ADPRDP), EC 3.6.1.13
   ADPribose + H2O → AMP + 2 H+ + alpha-D-Ribose 5-phosphate  (cytoplasm)
   Genes: XNR_5049
   Note: Included by getModelFromHomology

27. Cytosine deaminase (CSND), EC 3.5.4.1
   Cytosine + H2O + H+ → Ammonium + Uracil  (cytoplasm)
   Genes: XNR_3694
   Note: Included by getModelFromHomology

28. cytidine deaminase (CYTD), EC 3.5.4.5
   Cytidine + H2O + H+ → Ammonium + Uridine  (cytoplasm)
   Genes: XNR_3978
   Note: Included by getModelFromHomology

29. uridine kinase (URIK1), EC 2.7.1.48
   ATP + Uridine → ADP + H+ + UMP  (cytoplasm)
   Genes: XNR_4004
   Note: Included by getModelFromHomology

30. ADDED (URIK2), EC 2.7.1.48
   GTP + Uridine → GDP + H+ + UMP  (cytoplasm)
   Genes: XNR_4004
   Note: Included by getModelFromHomology

31. cytidine kinase (CYTDK1), EC 2.7.1.213
   ATP + Cytidine → ADP + CMP + H+  (cytoplasm)
   Genes: XNR_4004
   Note: Included by getModelFromHomology

32. cytidine kinase (CYTDK2), EC 2.7.1.213
   Cytidine + GTP ⇌ CMP + GDP + H+  (cytoplasm)
   Genes: XNR_4004
   Note: Included by getModelFromHomology

33. cytidylate kinase (CMP) (CYTK1), EC 2.7.4.25
   ATP + CMP → ADP + CDP  (cytoplasm)
   Genes: XNR_5062
   Note: Included by getModelFromHomology

34. nucleoside-diphosphate kinase (ATP:CDP) (NDPK3), EC 2.7.4.6
   ATP + CDP ⇌ ADP + CTP  (cytoplasm)
   Genes: XNR_4333
   Note: Included by getModelFromHomology

35. nucleoside-triphosphatase (CTP) (NTP5), EC 4.2.1.130
   CTP + H2O → CDP + H+ + Phosphate  (cytoplasm)
   Genes: XNR_0673
   Note: Included by getModelFromHomology

36. ribonucleoside-diphosphate reductase (CDP) (RNDR3), EC 1.17.4.1
   CDP + Reduced thioredoxin → dCDP + H2O + Oxidized thioredoxin  (cytoplasm)
   Genes: (XNR_1578 and XNR_1577 and XNR_5675) or (XNR_1578 and XNR_1577 and XNR_2995) or (XNR_1578 and XNR_1577 and XNR_1414) or (XNR_1059 and XNR_5675) or (XNR_1059 and XNR_2995) or (XNR_1059 and XNR_1414)
   Note: Included by getModelFromHomology

37. nucleoside-diphosphate kinase (ATP:dCDP) (NDPK7), EC 2.7.4.6
   ATP + dCDP ⇌ ADP + dCTP  (cytoplasm)
   Genes: XNR_4333
   Note: Included by getModelFromHomology

38. dCTP deaminase (DCTPD), EC 3.5.4.13
   dCTP + H2O + H+ → dUTP + Ammonium  (cytoplasm)
   Genes: XNR_3130
   Note: Included by getModelFromHomology

39. dUTP diphosphatase (DUTPDP), EC 3.6.1.23
   dUTP + H2O → dUMP + H+ + Diphosphate  (cytoplasm)
   Genes: XNR_1004
   Note: Included by getModelFromHomology

40. nucleoside-diphosphate kinase (ATP:dUDP) (NDPK6), EC 2.7.4.6
   ATP + dUDP ⇌ ADP + dUTP  (cytoplasm)
   Genes: XNR_4333
   Note: Included by getModelFromHomology

41. Nucleoside triphosphate pyrophosphorylase (dctp) (NTPP3), EC 3.6.1.65
   dCTP + H2O → dCMP + H+ + Diphosphate  (cytoplasm)
   Genes: XNR_2009
   Note: Included by getModelFromHomology

42. cytidylate kinase (dCMP) (CYTK2), EC 2.7.4.25
   ATP + dCMP → ADP + dCDP  (cytoplasm)
   Genes: XNR_5062
   Note: Included by getModelFromHomology

43. Nucleoside triphosphate pyrophosphorylase (ctp) (NTPP4), EC 3.6.1.8
   CTP + H2O → CMP + H+ + Diphosphate  (cytoplasm)
   Genes: XNR_2009
   Note: Included by getModelFromHomology

44. Deoxyadenosine deaminase (DADA), EC 3.5.4.4
   Deoxyadenosine + H2O + H+ → Deoxyinosine + Ammonium  (cytoplasm)
   Genes: XNR_1181 or XNR_3702 or XNR_3991 or XNR_4393
   Note: Included by getModelFromHomology

45. deoxycytidine deaminase (DCYTD), EC 3.5.4.5
   Deoxycytidine + H2O + H+ → Deoxyuridine + Ammonium  (cytoplasm)
   Genes: XNR_3978
   Note: Included by getModelFromHomology

46. deoxyuridine kinase (ATP:Deoxyuridine) (DURIK1), EC 2.7.1.21
   ATP + Deoxyuridine → ADP + dUMP + H+  (cytoplasm)
   Note: Included for functional fructose metabolism

47. guanylate cyclase (GUACYC), EC 4.6.1.1
   GTP → 3',5'-Cyclic GMP + Diphosphate  (cytoplasm)
   Genes: XNR_2598 or XNR_4026
   Note: Included by getModelFromHomology

48. nucleoside-diphosphate kinase (ATP:GDP) (NDPK1), EC 2.7.4.6
   ATP + GDP ⇌ ADP + GTP  (cytoplasm)
   Genes: XNR_4333
   Note: Included by getModelFromHomology

49. nucleoside-diphosphate kinase (ATP:UDP) (NDPK2), EC 2.7.4.6
   ATP + UDP ⇌ ADP + UTP  (cytoplasm)
   Genes: XNR_4333
   Note: Included by getModelFromHomology

50. Nucleoside triphosphate pyrophosphorylase (utp) (NTPP8), EC 6.3.5.2
   H2O + UTP → H+ + Diphosphate + UMP  (cytoplasm)
   Genes: XNR_2009
   Note: Included by getModelFromHomology

51. nicotinate-nucleotide adenylyltransferase (NNATr), EC 2.7.7.18
   ATP + H+ + Nicotinate D-ribonucleotide → Deamino-NAD+ + Diphosphate  (cytoplasm)
   Genes: XNR_4358
   Note: Included by getModelFromHomology

52. nucleoside-triphosphatase (ITP) (NTP10), EC 3.6.1.5
   H2O + ITP → H+ + IDP + Phosphate  (cytoplasm)
   Genes: XNR_0673
   Note: Included by getModelFromHomology

53. nucleoside-triphosphatase (GTP) (NTP3), EC 3.6.5.4
   GTP + H2O → GDP + H+ + Phosphate  (cytoplasm)
   Genes: XNR_1221
   Note: Included by getModelFromHomology

54. Nucleoside triphosphate pyrophosphorylase (ditp) (NTPP10), EC 3.6.1.66
   dITP + H2O → dIMP + H+ + Diphosphate  (cytoplasm)
   Genes: XNR_1777 or XNR_2009
   Note: Included by getModelFromHomology

55. Nucleoside triphosphate pyrophosphorylase (xtp) (NTPP11), EC 3.6.1.66
   H2O + XTP → H+ + Diphosphate + Xanthosine 5'-phosphate  (cytoplasm)
   Genes: XNR_1777 or XNR_2009
   Note: Included by getModelFromHomology

56. Nucleoside triphosphate pyrophosphorylase (gtp) (NTPP2), EC 3.6.1.8
   GTP + H2O → GMP + H+ + Diphosphate  (cytoplasm)
   Genes: XNR_2009
   Note: Included by getModelFromHomology

57. Nucleoside triphosphate pyrophosphorylase (atp) (NTPP6), EC 3.6.1.8
   ATP + H2O → AMP + H+ + Diphosphate  (cytoplasm)
   Genes: XNR_2009
   Note: Included by getModelFromHomology

58. Nucleoside triphosphate tripolyhydrolase (NTPTP2), EC 3.1.5.1
   GTP + H2O → Guanosine + Inorganic triphosphate  (cytoplasm)
   Genes: XNR_4483
   Note: Included by getModelFromHomology

59. ribonucleoside-diphosphate reductase (ADP) (RNDR1), EC 1.17.4.1
   ADP + Reduced thioredoxin → dADP + H2O + Oxidized thioredoxin  (cytoplasm)
   Genes: (XNR_1578 and XNR_1577 and XNR_5675) or (XNR_1578 and XNR_1577 and XNR_2995) or (XNR_1578 and XNR_1577 and XNR_1414) or (XNR_1059 and XNR_5675) or (XNR_1059 and XNR_2995) or (XNR_1059 and XNR_1414)
   Note: Included by getModelFromHomology

60. deoxyadenylate kinase (DADK), EC 2.7.4.3
   ATP + dAMP ⇌ ADP + dADP  (cytoplasm)
   Genes: XNR_3750
   Note: Included by getModelFromHomology

61. nucleoside-diphosphate kinase (ATP:dADP) (NDPK8), EC 2.7.4.6
   ATP + dADP ⇌ ADP + dATP  (cytoplasm)
   Genes: XNR_4333
   Note: Included by getModelFromHomology

62. Nucleoside triphosphate pyrophosphorylase (datp) (NTPP5), EC 3.6.1.19
   dATP + H2O → dAMP + H+ + Diphosphate  (cytoplasm)
   Genes: XNR_2009
   Note: Included by getModelFromHomology

63. ribonucleoside-diphosphate reductase (GDP) (RNDR2), EC 1.17.4.1
   GDP + Reduced thioredoxin → dGDP + H2O + Oxidized thioredoxin  (cytoplasm)
   Genes: (XNR_1578 and XNR_1577 and XNR_5675) or (XNR_1578 and XNR_1577 and XNR_2995) or (XNR_1578 and XNR_1577 and XNR_1414) or (XNR_1059 and XNR_5675) or (XNR_1059 and XNR_2995) or (XNR_1059 and XNR_1414)
   Note: Included by getModelFromHomology

64. deoxyguanylate kinase (dGMP:ATP) (DGK1), EC 2.7.4.8
   ATP + dGMP ⇌ ADP + dGDP  (cytoplasm)
   Genes: XNR_5372
   Note: Included by getModelFromHomology

65. nucleoside-diphosphate kinase (ATP:dGDP) (NDPK5), EC 2.7.4.6
   ATP + dGDP ⇌ ADP + dGTP  (cytoplasm)
   Genes: XNR_4333
   Note: Included by getModelFromHomology

66. Nucleoside triphosphate pyrophosphorylase (dgtp) (NTPP1), EC 6.1.1.14
   dGTP + H2O → dGMP + H+ + Diphosphate  (cytoplasm)
   Genes: XNR_2009
   Note: Included by getModelFromHomology

67. Nucleoside triphosphate tripolyhydrolase (NTPTP1), EC 3.1.5.1
   dGTP + H2O → Deoxyguanosine + Inorganic triphosphate  (cytoplasm)
   Genes: XNR_4483
   Note: Included by getModelFromHomology

68. ribonucleoside-diphosphate reductase (UDP) (RNDR4), EC 1.17.4.1
   Reduced thioredoxin + UDP → dUDP + H2O + Oxidized thioredoxin  (cytoplasm)
   Genes: (XNR_1578 and XNR_1577 and XNR_5675) or (XNR_1578 and XNR_1577 and XNR_2995) or (XNR_1578 and XNR_1577 and XNR_1414) or (XNR_1059 and XNR_5675) or (XNR_1059 and XNR_2995) or (XNR_1059 and XNR_1414)
   Note: Included by getModelFromHomology

69. dTMP kinase (DTMPK), EC 2.7.4.9
   ATP + dTMP ⇌ ADP + dTDP  (cytoplasm)
   Genes: XNR_2700
   Note: Included by getModelFromHomology

70. nucleoside-diphosphate kinase (ATP:dTDP) (NDPK4), EC 2.7.4.6
   ATP + dTDP ⇌ ADP + dTTP  (cytoplasm)
   Genes: XNR_4333
   Note: Included by getModelFromHomology

71. Nucleoside triphosphate pyrophosphorylase (dttp) (NTPP7), EC 3.6.1.19
   dTTP + H2O → dTMP + H+ + Diphosphate  (cytoplasm)
   Genes: XNR_2009
   Note: Included by getModelFromHomology

Genes: XNR_1181, XNR_3702, XNR_3991, XNR_4393, XNR_3750, XNR_2598, XNR_4026, XNR_4722, XNR_5049, XNR_5339, XNR_3694, XNR_3978, XNR_4004, XNR_5062, XNR_3130, XNR_5372, XNR_2700, XNR_3979, XNR_4012, XNR_1004, XNR_3429, XNR_0571, XNR_0570, XNR_0569, XNR_4333, XNR_4358, XNR_0673, XNR_1221, XNR_2009, XNR_1777, XNR_4483, XNR_1578, XNR_1577, XNR_5675, XNR_2995, XNR_1414, XNR_1059, XNR_1198, XNR_2878, XNR_5363